Pathway figure: The biosynthetic gene cluster and a proposed biosynthetic pathway of hygromycin B
Paper: d-Sedoheptulose-7-phosphate is a common precursor for the heptoses of septacidin and hygromycin B. Wei Tang, et al. Proc Natl Acad Sci U S A. 2018 Mar 13;115(11):2818-2823. PMC5856511, F5

Caption: The biosynthetic gene cluster and a proposed biosynthetic pathway of hygromycin B. (A) Genetic organization of the hyg gene cluster from S. hygroscopicus DSM 40578. (B) A proposed pathway for hygromycin B biosynthesis.
